Indomethacin
Danio rerio, Comparative Toxicogenomics Database, MeSH D007213

Indomethacin results in increased expression of mRNA:
- baxa, bcl2a, casp9, cyp3a65, gpx1a, hmox1a, il1b, nos2a, sod1, tlr2, tnfa, tp53 (PMID 29027214)

Indomethacin results in decreased expression of mRNA:
- nfkb2, oclna (PMID 29027214)

Interactions in context:
- SLC22A7B.3 protein binds to Indomethacin (PMID 29030288)
